CHERP: pathway-derived functional interactions
Reactome functional interaction network. Organism: Homo sapiens.

- CHERP acts on [catalysis, same complex, shared input] ACIN1, AQR, BCAS2, BUD13, BUD31, C9ORF78, CACTIN, CASC3, CCDC12, CDC5L, CRNKL1, CTNNBL1, CWC15, CWC22, CWC25, CWC27, CWF19L2, DDX41, DHX16, DHX35, DHX38, DHX8, EIF4A3, FAM32A, FAM50A, GCFC2, GPATCH1, GPKOW, HSPA8, ISY1, LENG1, MAGOH, MAGOHB, MFAP1, NKAP, NSRP1, PLRG1, PNN, PPIE, PPIG, PPIL1, PPIL2, PPIL3, PPIL4, PPWD1, PRCC, PRKRIP1, PRPF18, PRPF19, PRPF38A, RBM22, RBM8A, RBMX2, RNF113A, RNPS1, SAP18, SDE2, SLU7, SNIP1, SNW1, STEEP1, SYF2, TFIP11, UBL5, UPF3B, WBP4, WDR70, XAB2, YJU2, ZMAT2, ZNF830.
- CHERP acts on and is acted on by [catalysis, same complex, shared input] DHX15, PQBP1, WBP11.
- CHERP is acted on by [catalysis, same complex, shared input] DDX5, DHX9, FUS, GTF2F1, GTF2F2, HNRNPA1, HNRNPA2B1, HNRNPA3, HNRNPC, HNRNPD, HNRNPF, HNRNPH1, HNRNPH2, HNRNPK, HNRNPL, HNRNPM, HNRNPR, HNRNPU, HTATSF1, NCBP1, NCBP2, PCBP1, PCBP2, POLR2A, POLR2B, POLR2C, POLR2D, POLR2E, POLR2F, POLR2G, POLR2H, POLR2I, POLR2J, POLR2K, POLR2L, PRPF40A, PTBP1, RBM10, RBM25, RBM39, RBMX, SNRNP70, SNRPA, SNRPB, SNRPC, SNRPD1, SNRPD2, SNRPD3, SNRPE, SNRPF, SNRPG, SRRM2, SRRT, SRSF1, SRSF10, SRSF11, SRSF12, SRSF2, SRSF3, SRSF4, SRSF5, SRSF6, SRSF7, SRSF8, SRSF9, SUGP1, TRA2B, U2AF1, U2AF1L4, U2AF2, YBX1.
- CHERP is acted on by [catalysis, shared input] LUC7L3, RBM7, SF1.
- CHERP is acted on by [expression control] EP300.
- CHERP is functionally linked, without direction, to [same complex, shared input] ALYREF, CCAR1, CDC40, DDX23, DDX39B, DNAJC8, EFTUD2, IK, LSM2, LSM3, LSM4, LSM5, LSM6, LSM7, LSM8, MTREX, PPIH, PPP1R8, PRP4K, PRPF3, PRPF31, PRPF4, PRPF6, PRPF8, RBM42, RBM5, SART1, SMU1, SNRNP200, SNRNP27, SNRNP40, SNU13, SRRM1, TCERG1, TXNL4A, USP39.
- CHERP is functionally linked, without direction, to [same complex] CD2BP2, CLP1, CPSF1, CPSF2, CPSF3, CPSF4, CPSF6, CPSF7, CSTF1, CSTF2, CSTF2T, CSTF3, DDX42, DDX46, ELAVL1, ELAVL2, FIP1L1, HNRNPA0, HNRNPUL1, NUDT21, PABPN1, PAPOLA, PCF11, PHF5A, PUF60, RBM17, SF3A1, SF3A2, SF3A3, SF3B1, SF3B2, SF3B3, SF3B4, SF3B5, SF3B6, SMNDC1, SNRPA1, SNRPB2, SNRPN, SYMPK, U2SURP, WDR33.